Increased Modified Proteins leads to Occurrence of Cataracts
Key event relationship 2816, AOP-Wiki
Upstream event: Increased Modified Proteins
Downstream event: Occurrence of Cataracts

Taxa (evidence): human (moderate), mouse (high), rat (moderate)
Life stages: All life stages (high)
Sex: Female (moderate), Male (moderate)

Part of:
- Deposition of energy leading to occurrence of cataracts (AOP 478)

Description:
The maintenance of the correct structure and location of lens proteins is crucial for the proper refraction of light in the eye. Any modifications to the proteins of the lens can result in a reduction in lens transparency and cataract formation through the mechanism of protein aggregation (Zhao et al., 2015). Cataracts are a progressive condition in which the lens of the eye develops opacities and becomes cloudy, resulting in blurred vision as well as glare and haloes around lights (National Eye Institute, 2022). For this AOP, a cataract is defined when over 5% of the lens is opacified. Under normal conditions, lens proteins work to support the eye through chaperones, gap junctional, and structural functions (Ghosh & Chauhan, 2019; NCRP, 2016). Light enters the eye and passes through the crystallin proteins of the lens, which are responsible for 90% of the proteins in a mature lens. These proteins are carefully arranged as to limit their interference with the light, and the lens cells remove their organelles once they are mature to reduces light-scattering (Moreau & King, 2012; Toyama & Hetzer, 2013). Proteins play other roles in the creation of a transparent medium. Beta- and γ-crystallins are structural proteins that ensure the proper inter-protein interactions occur for the maintenance of nuclear transparency, and alpha crystallin proteins chaperone other proteins, including beta- and γ-crystallins, around the lens (Ghosh & Chauhan, 2019; Toyama & Hetzer, 2013). Lens epithelial cells (LEC) rely on proteins, such as connexin43, to act as phenotypic markers to help organize the cells within the lens following proliferation, preventing the cells from improperly layering within the eye. LECs are packed with crystallin proteins. If the connexin43 proteins are altered, that would impair their ability to help organize the LECs properly, resulting in all the proteins found within those LECs to be disoriented compared to the proteins of neighbouring cells (Berthoud et al., 2014). This improper layering of the cells leads to modified transparency in the lens as a result of the disorganization of the many crystallin proteins within the LEC. Connexin proteins typically join chaperone proteins in a complex and repair misfolded proteins (NCRP, 2016). Proteins can be modified from exposure to stressors, and depending on the type of protein, the alteration will also differ. Following modification, proteins will be unable to correctly perform their roles within the lens, such as preventing aggregation via proper chaperone and structural actions. (Ghosh & Chauhan, 2019; Toyama & Hetzer, 2013; NCRP, 2016). Protein aggregation occurs, which is worsened by the inability of the proteins to form complexes to repair themselves, and this leads to reduced lens transparency and increased cataract incidence.

Evidence collection:
The strategy for collating the evidence to support the relationship is described in Kozbenko et al 2022. Briefly, a scoping review methodology was used to prioritize studies based on a population, exposure, outcome, endpoint statement.

Weight of evidence:
Overall Weight of Evidence: Moderate

Biological plausibility:
There is strong biological plausibility to support the link between modified proteins and cataracts. A review focusing on modified proteins and cataracts is particularly relevant as it discusses different types of protein modifications, and the resulting effect on increased human lens opacity (Truscott, 2005). Several other studies discuss multiple types of protein alterations that can cause increased cataracts/lens opacity, often attributed to improper protein function (Hamada et al., 2014; NCRP, 2016; Ghosh & Chauhan, 2019). Currently, the majority of the empirical evidence to support this relationship is derived from studies conducted in adult male subjects, therefore there is limited opportunity to comment on sex or age effects on this relationship (Fujii et al., 1986; Menard et al., 1986). There is also limited information for taxonomic comparisons of rats, humans, and mice related to modified proteins leading to cataracts, with only one paper listed for each species. However, it is evident that all three species have evidence to support the causal connectivity of this relationship (Menard et al., 1986; Truscott, 2005; Fujii et al., 1986).
Once lens fiber cells are damaged, and the intracellular proteins are modified, these modifications are permanent, as the cells lack the organelles needed to undergo protein turnover (Toyama & Hetzer, 2013). These protein modifications can in turn cause protein aggregation, which are high molecular weight proteins, and these can modify the multi-layering of cells (Bron et al., 2000; Moreau & King, 2012; NCRP, 2016). Among the different types of amino acids, tryptophan, histidine, and cysteine are all at risk for modifications from oxidative processes (Balasubramanian, 2000). Oxidized proteins can have modified water-solubility (Hamada et al., 2014; Moreau & King, 2012). The protein content in the lens of the eye needs to be optimal to ensure that the lens transparency can appropriately contribute to the refractive medium of the lens, meaning that the water solubility of proteins is crucial and can dictate the development of lens opacities. Proteins can become water-insoluble when they undergo post-translational modifications, shifting the solubility fraction of the lens proteins (Hamada et al., 2014). They are unable to aggregate while in their natural water-soluble state and must first undergo modifications to decrease solubility and generate a build-up of proteins (Moreau & King, 2012). Alpha-crystalline proteins, when modified, are unable to chaperone other proteins to the correct locations, aggravating the protein aggregation in the eye (Blakely et al., 2010; Uwineza et al., 2019). The binding of these chaperone proteins to the molten globule region of other proteins leads to the formation of high molecular weight proteins, a common protein type seen in cataract patients (NCRP, 2016; Truscott, 2005; Moreau & King, 2012). High-molecular-weight crystalline aggregation causes light to scatter at a higher rate than normal, increasing lens opacity (Uwineza et al., 2019; Bron et al., 2000; Toyama & Hetzer, 2013). Furthermore, when connexin proteins, which form intercellular channels between LECs and lens fiber cells (Tjahjono et al., 2020), are unable to perform their function, the LECs will improperly layer. Modifications to these proteins has been linked to human cataract development (NCRP, 2016).

Empirical evidence:
This relationship is poorly supported. However, there is some empirical evidence from studies using stressors such as γ- and X-rays that cause protein modifications resulting in lens opacification and cataract development. These studies are derived from in vivo mouse and rat models using whole lenses (Fujii et al., 1986; Menard et al., 1986).
Incidence Concordance
There is low evidence to support an incidence concordance relationship between modified proteins and cataract development. Following the exposure of the lenses in vivo to 15.3 Gy γ-rays, the level of soluble proteins dropped to 0.07x control levels and were associated with observed opacities being larger than those in control lenses (Menard et al., 1986). Ample evidence has shown that protein modifications, particularly phosphorylation, may be associated with cataracts. These studies used human and animal models with pre-existing cataracts, and showed the presence of phosphorylated crystallin, MDM2 and tyrosine proteins (Wang et al. 2020; Hui-Ju et al. 2013; Chandrasekher et al. 2004).
Time Concordance
There is low evidence in the literature to support time concordance between modified proteins and increased lens opacity/cataract development. High dose (>2 Gy) in vivo studies have shown that cataracts first appeared 6 ½ weeks post-modification. Modified D/L amino acid conformation ratio of lens proteins was observed in vivo in whole lenses as early as 11 days post 15 Gy X-irradiation, while lens opacities were shown to occur as early as eight weeks post-irradiation. (Fujii et al., 1986).
Essentiality
Modified proteins been found to increase cataracts above background levels. Therefore, although radiation is not essential for the development of cataracts, it is essential for promoting it above this normal level (Menard et al., 1986). There is low evidence in the literature in the form of knock-out and knock-in studies to support the essentiality of protein aggregation in the development of opacities. The return of the lens protein solubility ratio to near control levels resulted in the opacity level of the lens more closely resembling the control lens than the unshielded treatment lens, following in vivo 15.3 Gy γ-irradiation on whole lenses (Menard et al., 1986).

Uncertainties and inconsistencies:
N/A

Known modulating factors:
Modulating Factor (MF) | MF Specification | Effect(s) on the KER | Reference(s)
Age | ≥ 40 years old (human) has higher incidence of lens opacity | Proteins naturally change and degrade over time however they do not get removed from within the lens’ center. This leads to a higher level of modified protein accumulation within the lens in older individuals. Protein accumulation/aggregation is linked to light scattering and cataracts. | Hains & Truscott, 2010; NCRP, 2016
5-cholesten-3b,25-diol (VP1-001) | Administration of compound | VP1-001 reversed α-crystallin aggregation in vivo, resulting in decreased lens opacity. | Molnar et al., 2019; Wang et al., 2022

Quantitative understanding:
The following tables provide representative examples of the relationship, unless otherwise indicated, all data is statistically significant.
Incidence Concordance
Reference | Experiment Description | Result
Menard et al., 1986 | In vivo, rats received head-only exposure to 15.3 Gy γ-rays, proteins detected with Lowry assay and size-exclusion liquid chromatography, lens opacity assessed by slit-lamp eye examinations. | In rats exposed in vivo to 15.3 Gy γ-rays, the water-soluble protein make-up in the lens decreased 13.6x (indicating increased levels of modified proteins) and dense cataracts were observed, while controls developed minimal opacification.
Time Concordance
Reference | Experiment Description | Result
Fujii et al., 1986 | In vivo, mice received whole-body exposure to 15 Gy X-rays D/L ratio of proteins was determined with gas-liquid chromatography and cataracts determined by the observation of lens opacification. | In mice exposed in vivo to 15 Gy X-rays the ratio of D/L conformation lens proteins increased 1.5x 60 days post-irradiation. Lens opacity increased at the same point in time.

Feedback loops:
N/A

Taxonomic applicability:
This KER is plausible in all life stages, sexes, and organisms that have a clear lens for vision. The majority of the evidence is from in vivo studies (adult mice, and rats) and human cohorts. No in vitro evidence was found to support the relationship.

References:
Balasubramanian, D. (2000), “Ultraviolet Radiation and Cataract”, Journal of Ocular Pharmacology and Therapeutics, Vol.16/3, Mary Ann Liebert Inc, Larchmont, https://doi.org/10.1089/JOP.2000.16.285.
Berthoud, V. et al. (2014), “Roles and regulation of lens epithelial cell connexins”, FEBS Letters, Vol. 588/8, Elsevier, England, https://doi.org/10.1016/j.febslet.2013.12.024
Blakely, E. et al. (2010), “Radiation Cataractogenesis: Epidemiology and Biology”, Radiation Research, Vol.173/5, Radiation Research Society, Indianapolis, https://doi.org/10.1667/RRXX19.1.
Bron, A. et al. (2000), “The Ageing Lens”, Ophthalmologica, Vol.214, Karger Publishers, Basel, https://doi.org/10.1159/000027475.
Chandrasekher, G., and& Sailaja, D. (2004),. “Alterations in lens protein tyrosine phosphorylation and phosphatidylinositol 3-kinase signaling during selenite cataract formation”,., Current eye research, Vol.28(2),. https://doi.org/10.1076/ceyr.28.2.135.26232
Fujii, N. et al. (1986), “D-Amino Acid in Irradiated and Aged Mouse”, Journal of Radiation Research, Vol.27, Oxford University Press, Oxford, https://doi.org/10.1269/JRR.27.183.
Ghosh, K. and P. Chauhan. (2019), “Crystallins and Their Complexes” in Macromolecular Protein Complexes II: Structure and Function, Subcellular Biochemistry, Vol.93, Springer Nature Switzerland AG, Handel, https://doi.org/10.1007/978-3-030-28151-9.
Hamada, N. et al. (2014), “Emerging issues in radiogenic cataracts and cardiovascular disease”, Journal of Radiation Research, Vol.55/5, Oxford University Press, Oxford, https://doi.org/10.1093/jrr/rru036.
Hains, B. and R. Truscott. (2010), “Age-dependent deamidation of lifelong proteins in the human lens”, Investigative Ophthalmology and Visual Science, Vol.51/6, Association for Research in Vision and Ophthalmology, Rockville, https://doi.org/10.1167/iovs.09-4308.
Kozbenko, T. et al. (2022), “Deploying elements of scoping review methods for adverse outcome pathway development: a space travel case example”, International Journal of Radiation Biology, 1–12. https://doi.org/10.1080/09553002.2022.2110306
Lin, H., et al. (2013), “An Increase in Phosphorylation and Truncation of Crystallin With the Progression of Cataracts”, Current Therapeutic Research, Vol. 74, https://doi.org/10.1016/j.curtheres.2012.10.003.
Menard, T. et al. (1986), “Radioprotection against cataract formation by WR-77913 in gamma-irradiated rats”, International Journal of Radiation Oncology Biology Physics, Vol.12, Elsevier, Amsterdam, https://doi.org/10.1016/0360-3016(86)90199-9.
Molnar, K. S. et al. (2019), "Mechanism of action of VP1-001 in cryAB(R120G)-associated and age-related cataracts”, Investigative Ophthalmology & Visual Science, Vol. 60/10, The Association for Research in Vision and Ophthalmology, United States, https://doi.org/ 10.1167/iovs.18-25647
Moreau, K. and J. King. (2012), “Protein misfolding and aggregation in cataract disease and prospects for prevention”, Trends in Molecular Medicine, Vol.18/5, Elsevier Ltd, London, https://doi.org/10.1016/j.molmed.2012.03.005.
National Eye Institute (2022), Cataracts, https://www.nei.nih.gov/learn-about-eye-health/eye-conditions-and-diseases/cataracts (accessed November 29, 2022).
NCRP (2016), “Guidance on radiation dose limits for the lens of the eye”, NCRP Commentary, Vol.26, National Council on Radiation Protection and Measurements Publications, Bethesda.
Tjahjono, N. et al. (2020), “Connexin 50-R205G mutation perturbs lens epithelial cell proliferation and differentiation”, Investigative Ophthalmology & Visual Science, Vol. 61/3, The Association for Research in Vision and Ophthalmology, United States, https://doi.org/10.1167/iovs.61.3.25
Toyama, B. and M. Hetzer. (2013), “Protein homeostasis: Live long, won't prosper”, Nature Reviews Molecular Cell Biology, Vol.14/1, Nature Portfolio, Berlin, https://doi.org/10.1038/nrm3496.
Truscott, R. (2005), “Age-related nuclear cataract - Oxidation is the key”, Experimental Eye Research, Vol.80/5, Academic Press Inc, Cambridge, https://doi.org/10.1016/J.EXER.2004.12.007.
Uwineza, A. et al. (2019), “Cataractogenic load – A concept to study the contribution of ionizing radiation to accelerated aging in the eye lens”, Mutation Research-Reviews in Mutation Research, Vol.779, Elsevier, Amsterdam, https://doi.org/10.1016/J.MRREV.2019.02.004.
Wang, K. et al. (2022), “Oxysterol compounds in mouse mutant αA and αB-crystallin lenses ca improve the optical properties of the lens”, Investigative Ophthalmology & Visual Science, Vol. 63/5, The Association for Research in Vision and Ophthalmology, United States, https://doi.org/10.1167/iovs.63.5.15
Zhao, L. et al. (2015), “Lanosterol reverses protein aggregation in cataracts”, Nature, Vol.523, Nature Portfolio, Berlin, https://doi.org/10.1038/nature14650.